A KEGG ortholog group

Pathways
Cell adhesion molecules (map04514)

Functional classification
KEGG Orthology (KO) > Brite Hierarchies > Protein families: signaling and cellular processes > CD molecules
CD molecules > Proteins

Name of this ortholog: sialophorin
KEGG ortholog K06477
Symbol: SPN, CD43

Genes in model organisms
Homo sapiens (human): SPN
Mus musculus (house mouse): Spn
Rattus norvegicus (rat): Spn, Spnl1

References
Pallant A et al. Characterization of cDNAs encoding human leukosialin and localization of the leukosialin gene to chromosome 16. Proc Natl Acad Sci U S A 86:1328-32 (1989) PMID:2521952
Pedraza-Alva G et al. CD43 regulates the threshold for T cell activation by targeting Cbl functions. IUBMB Life 63:940-8 (2011) doi:10.1002/iub.554
